Organism: Debaryomyces hansenii (strain ATCC 36239 / CBS 767 / BCRC 21394 / JCM 1990 / NBRC 0083 / IGC 2968) (Yeast) (Torulaspora hansenii)

Sub-pathway: 3,4-dihydroxybenzoate from 3-dehydroquinate
Step 1 of 2: Catabolic 3-dehydroquinase, gene DQD1 (DEHA2F23584g), UniProt Q6BKA3, EC 4.2.1.10
  3-dehydroquinate = 3-dehydroshikimate + H2O [RHEA:21096]
  Evidence for the pathway: by sequence model

Pathway: 3,4-dihydroxybenzoate biosynthesis (aromatic compound metabolism) in Debaryomyces hansenii (strain ATCC 36239 / CBS 767 / BCRC 21394 / JCM 1990 / NBRC 0083 / IGC 2968) (Yeast) (Torulaspora hansenii).
